MNXR179722: glycosyl transferase family 1 protein

Reaction: GDP (MNXM1103285) + G00003 (MNXM512169) = Chitobiosyldiphosphodolichol (MNXM1103896) + GDP-alpha-D-mannose (MNXM1104188)
Not balanced or not checked.
Compounds:
- GDP (MNXM1103285; chebi:58189), C10H12N5O11P2, charge -3, SMILES NC1=NC2=C(N=CN2[C@@H]2O[C@H](COP(=O)([O-])OP(=O)([O-])[O-])[C@@H](O)[C@H]2O)C(=O)N1
- G00003 (MNXM512169; seedM:cpd29762)
- Chitobiosyldiphosphodolichol (MNXM1103896; seedM:cpd12568)
- GDP-alpha-D-mannose (MNXM1104188; chebi:57527), C16H23N5O16P2, charge -2, SMILES NC1=NC2=C(N=CN2[C@@H]2O[C@H](COP(=O)([O-])OP(=O)([O-])O[C@H]3O[C@H](CO)[C@@H](O)[C@H](O)[C@@H]3O)[C@@H](O)[C@H]2O)C(=O)N1
EC numbers: 2.4.1.142 (chitobiosyldiphosphodolichol beta-mannosyltransferase)

The same reaction in each source database:
- ModelSEED rxn31286 (glycosyl transferase family 1 protein; R_R05972N_c): GDP-mannose + Chitobiosyldiphosphodolichol = GDP + G00003
